Automatic matches of the figure's words to Homo sapiens gene names (unchecked): HSPA5, EIF2AK3, TNF, IL1B, NFKB1, NFKB2, REL, RELA, RELB

Caption: Potential mechanisms of curcumin involved in improving cognitive dysfunction in ApoE4-Tg mice. ApoE4 may trigger ER stress and then activate the inflammatory signaling pathway to trigger neuroinflammation in the nervous system, leading to the occurrence of AD. However, curcumin effectively inhibited the neuroinflammation caused by ApoE4 by inhibiting the occurrence of ER stress and inhibiting the activation of the inflammatory signaling pathway and finally protected the learning and memory ability of ApoE4-Tg mice.
Paper: Curcumin Reduces Cognitive Deficits by Inhibiting Neuroinflammation through the Endoplasmic Reticulum Stress Pathway in Apolipoprotein E4 Transgenic Mice. Jiejian Kou, et al. ACS Omega. 2021 Mar 16;6(10):6654-6662. PMC7970496, Figure 7
Pathway figure: Mechanisms of curcumin involved in improving cognitive dysfunction in ApoE4-Tg mice
